Relations of Homo sapiens PCDHB10 in Comparative Toxicogenomics Database, through Pathway Commons
Pathway Commons computed the links between genes from records about chemicals. Many just mean that two genes share a chemical or a treatment in the cited papers.

PCDHB10 has its expression controlled by NOG [PMID 27188386].
PCDHB10 has its state changed by CXCL8 [PMID 25435355, 28238931]; HSPA1A [PMID 25435355, 31730894].
PCDHB10 is affected by Licochalcone B [PMID 33647349]; aflatoxin B1 [PMID 20106945]; all-trans-retinoic acid [PMID 23724009]; benzo[a]pyrene [PMID 25435355, 27901495]; bisphenol A [PMID 31601247]; butanal [PMID 26079696]; carbamazepine [PMID 25979313]; dorsomorphin [PMID 27188386]; entinostat [PMID 26272509, 27188386]; methylisothiazolinone [PMID 31629900]; propanal [PMID 26079696]; trichostatin A [PMID 24935251, 26272509, 27188386]; valproic acid [PMID 23179753, 24935251, 26272509, 27188386, 29154799].